Reaction: Gama-glutamylglutathione (MNXM167778) = glutathione (MNXM490899) + 5-oxo-L-proline (MNXM722719)
Mass and charge balanced.
Compounds:
- Gama-glutamylglutathione (MNXM167778; biggM:CE1665), C15H22N4O9S, charge -2, SMILES N[C@H](CCC([O-])=N[C@H](CCC([O-])=N[C@H](CS)C(O)=NCC(=O)O)C(=O)O)C(=O)O
- glutathione (MNXM490899; chebi:57925), C10H16N3O6S, charge -1, SMILES [NH3+][C@@H](CCC(=O)N[C@@H](CS)C(=O)NCC(=O)[O-])C(=O)[O-]
- 5-oxo-L-proline (MNXM722719; chebi:58402), C5H6NO3, charge -1, SMILES O=C1CC[C@@H](C(=O)[O-])N1

The same reaction in each source database:
- BiGG: Reduced glutathione + 5-Oxoproline = Gama-glutamylglutathione
- VMH: gama-glutamylglutathione => Reduced glutathione + 5-oxoprolinate

Names: RE2041

Source identifiers: BiGG RE2041C, VMH RE2041C
MetaNetX MNXR143334
